Text mining of the figure suggests these Homo sapiens genes: CALCA, S100A12, ADCY1, ADCY2, ADCY3, ADCY4, ADCY5, ADCY6, ADCY7, ADCY8, ADCY9, ADCY10, GLS, GPR162, ADRA1D, HSPG2, PLCE1, PLCZ1, PLCB1, PLCB2, PLCB3, PLCB4, PLCD1, PLCD3, PLCD4, PLCG1, PLCG2, ULK4P3, ULK4P1, ULK4P2, DCLK3, TRIM47, RAMP1, CAMP

Caption: Dexmedetomidine’s highlighted mechanisms of action. (A) depicts the cellular signaling pathways present during the binding of norepinephrine to alpha1- and alpha2-adrenergic receptors. Alpha2-adrenergic receptors play a role in an endogenous negative feedback loop to reduce norepinephrine release, which is the mechanism that dexmedetomidine is designed to mimic. (B) depicts dexmedetomidine’s cellular signaling pathway behind the therapeutic agent’s antinociception through alpha2-adrenergic activation in reducing the release of calcitonin gene-related peptide and subsequent nociceptive signaling. (C) depicts the basic interaction between dexmedetomidine and imidazoline-2 receptors on the outer mitochondrial membrane in regulating intracellular calcium levels and producing beneficial autophagy in the setting of cellular stress.
Paper: Taming Postoperative Delirium with Dexmedetomidine: A Review of the Therapeutic Agent’s Neuroprotective Effects following Surgery. Vincent Bargnes, et al. Pharmaceuticals (Basel). 2023 Oct;16(10). PMC10610260, F2
Pathway figure: Dexmedetomidine’s highlighted mechanisms of action
